Mutation-caused aberrant GLE1 to nuclear export of mRNA
KEGG network element N01153, Homo sapiens
Type: Variant

Definition:
(mRNA(nuclear)+CBP+ALY+SR+TAP+p15) // (NPC+GLE1*+DDX19B) // (mRNA(cytoplasmic),CBP,ALY,SR,TAP,p15)

Steps:
1. With the mutation, (NPC+GLE1*+DDX19B) ((SEH1L+NUP133+NUP107+NUP37+NUP160+NUP85+NUP43+NUP62+NUP58+NUP54+NUP93+NUP205+NUP188+NUP155+NUP35+NUP210+NDC1+POM121+NUP214+NUP88+RANBP2)+GLE1*+DDX19B) fails to convert or move (mRNA(nuclear)+CBP+ALY+SR+TAP+p15) (RNA+NCBP1+ALYREF+(SRSF3, SRSF7)+NXF1+(NXT1, NXT2)) to (mRNA(cytoplasmic),CBP,ALY,SR,TAP,p15) ((RNA, NCBP1, ALYREF, (SRSF3, SRSF7), NXF1, (NXT1, NXT2))).

Variants:
2733v1 (GLE1*)  GLE1 mutation

Metabolites:
RNA (C00046)
RNA (C00046)

Genes:
NCBP1; nuclear cap binding protein subunit 1 (GeneID 4686)
ALYREF; Aly/REF export factor (GeneID 10189)
SRSF3; serine and arginine rich splicing factor 3 (GeneID 6428)
SRSF7; serine and arginine rich splicing factor 7 (GeneID 6432)
NXF1; nuclear RNA export factor 1 (GeneID 10482)
NXT1; nuclear transport factor 2 like export factor 1 (GeneID 29107)
NXT2; nuclear transport factor 2 like export factor 2 (GeneID 55916)
SEH1L; SEH1 like nucleoporin (GeneID 81929)
NUP133; nucleoporin 133 (GeneID 55746)
NUP107; nucleoporin 107 (GeneID 57122)
NUP37; nucleoporin 37 (GeneID 79023)
NUP160; nucleoporin 160 (GeneID 23279)
NUP85; nucleoporin 85 (GeneID 79902)
NUP43; nucleoporin 43 (GeneID 348995)
NUP62; nucleoporin 62 (GeneID 23636)
NUP58; nucleoporin 58 (GeneID 9818)
NUP54; nucleoporin 54 (GeneID 53371)
NUP93; nucleoporin 93 (GeneID 9688)
NUP205; nucleoporin 205 (GeneID 23165)
NUP188; nucleoporin 188 (GeneID 23511)
NUP155; nucleoporin 155 (GeneID 9631)
NUP35; nucleoporin 35 (GeneID 129401)
NUP210; nucleoporin 210 (GeneID 23225)
NDC1; NDC1 transmembrane nucleoporin (GeneID 55706)
POM121; POM121 transmembrane nucleoporin (GeneID 9883)
NUP214; nucleoporin 214 (GeneID 8021)
NUP88; nucleoporin 88 (GeneID 4927)
RANBP2; RAN binding protein 2 (GeneID 5903)
GLE1; GLE1 RNA export mediator (GeneID 2733)
DDX19B; DEAD-box helicase 19B (GeneID 11269)

Network maps:
Amyotrophic lateral sclerosis (nt06464)

Pathways:
Amyotrophic lateral sclerosis (hsa05014)

Diseases:
Amyotrophic lateral sclerosis (ALS) (H00058)

References:
Kim HJ and Taylor JP. Lost in Transportation: Nucleocytoplasmic Transport Defects in ALS and Other Neurodegenerative Diseases. Neuron 96:285-297 (2017) doi:10.1016/j.neuron.2017.07.029
Kaneb HM et al. Deleterious mutations in the essential mRNA metabolism factor, hGle1, in amyotrophic lateral sclerosis. Hum Mol Genet 24:1363-73 (2015) doi:10.1093/hmg/ddu545
Nguyen HP et al. ALS Genes in the Genomic Era and their Implications for FTD. Trends Genet 34:404-423 (2018) doi:10.1016/j.tig.2018.03.001
White MA and Sreedharan J. Amyotrophic lateral sclerosis: recent genetic highlights. Curr Opin Neurol 29:557-64 (2016) doi:10.1097/WCO.0000000000000367
